MNXR170205: reaction in the MetaNetX namespace

Reaction: 5-carboxymethoxyuridine(34) in tRNA (MNXM1090639) + S-adenosyl-L-methionine (MNXM1363767) = 5-methoxycarbonylmethoxyuridine(34) in tRNA (MNXM1090728) + S-adenosyl-L-homocysteine (MNXM1102167)
Not balanced or not checked.

The same reaction in each source database:
- Rhea 54080: 5-carboxymethoxyuridine(34) in tRNA + S-adenosyl-L-methionine = 5-methoxycarbonylmethoxyuridine(34) in tRNA + S-adenosyl-L-homocysteine
